Glyoxylate and Dicarboxylate Metabolism in Homo sapiens
Subsystem of RECON1, a genome-scale metabolic model of Homo sapiens. It holds 15 reactions and 30 genes.

- Glyoxylate + H2O + NAD+ -> 2 H+ + NADH + Oxalate in the cytosol. Glyoxylate oxidase, encoded by LDHD or UEVLD or LDHC or LDHAL6A or LDHAL6B or LDHB or LDHA or LDHC or LDHD or (LDHA and LDHB). MetaNetX MNXR100304.
- Glyoxylate + H+ + NADPH -> Glycolate + NADP+ in the cytosol. Glycolate dehydrogenase (NADP) (EC 1.1.1.79), encoded by GRHPR. Rhea 10995, 10994; KEGG R00465; MetaNetX MNXR100332.
- Glyoxylate + H+ + NADPH -> Glycolate + NADP+ in the mitochondria. Glycolate dehydrogenase (NADP), mitochondrial (EC 1.1.1.79), no gene assigned. Rhea 10995, 10994; KEGG R00465; MetaNetX MNXR100332.
- Glycolate + O2 -> Glyoxylate + Hydrogen peroxide in the peroxisome/glyoxysome. (S)-2-hydroxy-acid oxidase (EC 1.1.3.15), encoded by HAO2 or HAO2 or HAO1. Rhea 25314, 25313; KEGG R00475; MetaNetX MNXR100338.
- Glyoxylate + H2O + O2 -> Hydrogen peroxide + H+ + Oxalate in the peroxisome/glyoxysome. Glyoxylate oxidase, peroxisomal (EC 1.2.3.5), encoded by HAO2 or HAO2 or HAO1. Rhea 14839, 14838; KEGG R00466; MetaNetX MNXR100305.
- H+ + Hydroxypyruvate -> CO2 + Glycolaldehyde in the cytosol. Hydroxypyruvate decarboxylase (EC 4.1.1.40), no gene assigned. Rhea 20561, 20564; KEGG R01393; MetaNetX MNXR100700.
- D-Xylulose 1-phosphate <-> Dihydroxyacetone phosphate + Glycolaldehyde in the cytosol. D-Fructose 1-phosphate D-glyceraldehyde-3-phosphate-lyase (EC 4.1.2.19), encoded by ALDOA or ALDOB or ALDOA or ALDOA or ALDOC. KEGG R01785; MetaNetX MNXR99462.
- Glycolaldehyde + H2O + NAD+ -> Glycolate + 2 H+ + NADH in the cytosol. Glycolaldehyde dehydrogenase (EC 1.2.1.21), encoded by ALDH3A1 or ALDH1A3 or ALDH9A1 or ALDH3B2 or ALDH3A2 or ALDH7A1 or ALDH1A2 or ALDH1A2 or ALDH1A2 or ALDH3B1 or ALDH1A1. Rhea 20004, 20002; KEGG R01333; MetaNetX MNXR100060.
- H+ + Hydroxypyruvate -> CO2 + Glycolaldehyde in the mitochondria. Hydroxypyruvate decarboxylase, mitochondria (EC 4.1.1.40), no gene assigned. Rhea 20561, 20564; KEGG R01393; MetaNetX MNXR100700.
- Glycolaldehyde + H2O + NAD+ -> Glycolate + 2 H+ + NADH in the mitochondria. Glycolaldehyde dehydrogenase, mitochondrial (EC 1.2.1.21), encoded by ALDH5A1 or ALDH4A1 or ALDH5A1 or ALDH2 or ALDH4A1 or ALDH1B1 or ALDH6A1 or ALDH18A1. Rhea 20004, 20002; KEGG R01333; MetaNetX MNXR100060.
- H+ + Hydroxypyruvate + NADH -> (S)-Glycerate + NAD+ in the cytosol. Hydroxypyruvate reductase (NADH), encoded by LDHAL6B or (LDHB and LDHA) or LDHA or LDHD or LDHD or LDHB or LDHAL6A or LDHC or LDHC. MetaNetX MNXR100701.
- H+ + Hydroxypyruvate + NADPH -> (R)-Glycerate + NADP+ in the cytosol. Hydroxypyruvate reductase (NADPH) (EC 1.1.1.79, 1.1.1.81), encoded by GRHPR. Rhea 18660, 18659; KEGG R01392; MetaNetX MNXR100336.
- ATP + (R)-Glycerate -> D-Glycerate 2-phosphate + ADP + H+ in the cytosol. Glycerate kinase (EC 2.7.1.31, 2.7.1.165), no gene assigned. Rhea 27380, 27378; KEGG R08572; MetaNetX MNXR100329.
- ATP + D-Xylulose -> ADP + H+ + D-Xylulose 1-phosphate in the cytosol. Ketohexokinase (D-xylulose), encoded by KHK or KHK. MetaNetX MNXR100937.
- 2-Phosphoglycolate + H2O -> Glycolate + Phosphate in the cytosol. Phosphoglycolate phosphatase (EC 3.1.3.18), encoded by PGP. Rhea 14369, 14371; KEGG R01334; MetaNetX MNXR102543.